Regulon: ykkC-yxkD regulon
Species: Clostridium butyricum 5521
Database: RegPrecise 3
Biological process: Multidrug resistance
Regulator family: RF00442
Regulog: ykkC-yxkD - Clostridiaceae
Regulator type: RNA regulatory element
Size: 2 genes in 1 operons
Method: comparative genomics reconstruction; positions are relative to the first gene's start codon

Regulated operons:
- COG731-ykkD. Element: AAGATAAGTTTTCTA... at -165 (score 81.1). Genes: COG731 (CBY_1736): Putative Fe-S oxidoreductase; ykkD (CBY_1735): Quaternary ammonium compound-resistance protein sugE.
